# glcR regulon

Organism: Bacillus subtilis 168
Source: SubtiWiki

transcriptional repressor (DeoR family)

Repressed targets (2):
Operon glcR-phoC
  - glcR (BSU_36300), transcriptional repressor (DeoR family)
  - phoC (BSU_36290), sugar phosphate phosphatase

Regulator gene: transcriptional regulator (glucose repression of catabolic operons)
Function: unknown
Locus: BSU_36300
